Receptor: Cd82
Organism: Mus musculus
Protein name: CD82 antigen

Ligands in cell-cell communication lists:
- Hbegf (Proheparin-binding EGF-like growth factor): listed by Baccin 2020, Cain 2020, LIANA mouse consensus, OmniPath ligrecextra, Skelly 2018; GrowthFactor; both ligand; curators' verdict: incorrect; PMID 10749879